Reactions of EC class 1.4.1 outside named pathways (BKMS-react)

- L-amino-acid dehydrogenase (EC 1.4.1.5): an L-amino acid + H2O + NAD+ = a 2-oxo carboxylate + NH3 + NADH + H+
   note: natural substrates, generic
   ids: KEGG R01258; MetaCyc L-AMINO-ACID-DEHYDROGENASE-RXN; BRENDA BR1253
- alanine dehydrogenase (EC 1.4.1.1); glycine dehydrogenase (EC 1.4.1.10): glycine + H2O + NAD+ = glyoxylate + NH3 + NADH + H+
   note: natural substrates
   ids: KEGG R00365; MetaCyc GLYCINE-DEHYDROGENASE-RXN; BRENDA BR36858
- lysine dehydrogenase (EC 1.4.1.15): L-lysine + NAD+ = 1,2-didehydropiperidine-2-carboxylate + NH3 + NADH + H+
   note: natural substrates
   ids: KEGG R00445; MetaCyc LYSINE-DEHYDROGENASE-RXN; BRENDA BR36863
- N-methylalanine dehydrogenase (EC 1.4.1.17): N-methyl-L-alanine + H2O + NADP+ = pyruvate + methylamine + NADPH + H+
   note: natural substrates
   ids: KEGG R01584; MetaCyc N-METHYLALANINE-DEHYDROGENASE-RXN; BRENDA BR36865
- diaminopimelate dehydrogenase (EC 1.4.1.16); tryptophan dehydrogenase (EC 1.4.1.19): L-tryptophan + NADP+ + H2O = (indol-3-yl)pyruvate + NH3 + NADPH + H+
   note: see R00675 (NADH); natural substrates
   ids: KEGG R00676; MetaCyc TRYPTOPHAN-DEHYDROGENASE-RXN; BRENDA BR36867
- tryptophan dehydrogenase (EC 1.4.1.19); phenylalanine dehydrogenase (EC 1.4.1.20); L-amino-acid dehydrogenase (EC 1.4.1.5): L-tryptophan + NAD+ + H2O = (indol-3-yl)pyruvate + NH3 + NADH + H+
   note: see R00676 (NADPH); natural substrates
   ids: KEGG R00675; MetaCyc TRYPTOPHAN-DEHYDROGENASE-RXN_WOP; BRENDA BR36867_WOP
- diaminopimelate dehydrogenase (EC 1.4.1.16); valine dehydrogenase (NAD+) (EC 1.4.1.23); glutamate dehydrogenase [NAD(P)+] (EC 1.4.1.3); glutamate dehydrogenase (NADP+) (EC 1.4.1.4); valine dehydrogenase (NADP+) (EC 1.4.1.8): L-valine + H2O + NADP+ = 3-methyl-2-oxobutanoate + NH3 + NADPH + H+
   note: natural substrates
   ids: KEGG R01212; MetaCyc VALINE-DEHYDROGENASE-NADP+-RXN; BRENDA BR36871,BS258944
- alanine dehydrogenase (EC 1.4.1.1); glutamate dehydrogenase (EC 1.4.1.2); L-amino-acid dehydrogenase (EC 1.4.1.5); serine 2-dehydrogenase (EC 1.4.1.7): L-serine + H2O + NAD+ = 3-hydroxypyruvate + NH3 + NADH + H+
   note: natural substrates
   ids: KEGG R00581; MetaCyc SERINE-DEHYDROGENASE-RXN; BRENDA BR47378
- glutamate dehydrogenase (EC 1.4.1.2); aspartate dehydrogenase (EC 1.4.1.21): L-aspartate + H2O + NADP+ = oxaloacetate + NH3 + NADPH + H+
   note: two-step reaction (see R07407+R13023); natural substrates
   ids: KEGG R07165; MetaCyc 1.4.1.21-RXN; SABIO-RK 7741; BRENDA BR48399
- alanine dehydrogenase (EC 1.4.1.1); aspartate dehydrogenase (EC 1.4.1.21); secondary-alkyl amine dehydrogenase [NAD(P)+] (EC 1.4.1.28); glutamate dehydrogenase [NAD(P)+] (EC 1.4.1.3): L-aspartate + H2O + NAD+ = oxaloacetate + NH3 + NADH + H+
   note: two-step reaction (see R07410+R13023); natural substrates
   ids: KEGG R07164; MetaCyc 1.4.1.21-RXN_WOP; SABIO-RK 7742; BRENDA BR48399_WOP
- secondary-alkyl amine dehydrogenase [NAD(P)+] (EC 1.4.1.28): Secondary-alkyl amine + NADP+ + H2O <=> Ketone + NADPH + Ammonia + H+
   note: natural substrates, generic
   ids: MetaCyc RXN-22958; BRENDA BR53399
- secondary-alkyl amine dehydrogenase [NAD(P)+] (EC 1.4.1.28): Secondary-alkyl amine + NAD+ + H2O <=> Ketone + NADH + Ammonia + H+
   note: natural substrates, generic
   ids: MetaCyc RXN-22958_WOP; BRENDA BR53399_WOP
- aspartate dehydrogenase (EC 1.4.1.21): 2-iminosuccinate + H2O = oxaloacetate + NH3
   note: natural substrates
   ids: MetaCyc RXN-9771; BRENDA BR53442
- 2,4-diaminopentanoate dehydrogenase (EC 1.4.1.12): 2,5-diaminohexanoate + H2O + NADP+ = 2-amino-5-oxohexanoate + NH3 + NADPH
   note: natural substrates
   ids: MetaCyc RXN-18500; BRENDA BS258907
- 2,4-diaminopentanoate dehydrogenase (EC 1.4.1.12); 2,4-diaminopentanoate dehydrogenase (NAD+) (EC 1.4.1.26): 2,5-diaminohexanoate + H2O + NAD+ = 2-amino-5-oxohexanoate + NH3 + NADH
   note: natural substrates
   ids: MetaCyc RXN-18500_WOP; BRENDA BS258907_WOP
- lysine dehydrogenase (EC 1.4.1.15); lysine 6-dehydrogenase (EC 1.4.1.18): L-Lysine + NAD+ <=> (S)-2,3,4,5-Tetrahydropyridine-2-carboxylate + NADH + H+ + Ammonia
   note: natural substrates
   ids: MetaCyc LYSINE-6-DEHYDROGENASE-RXN; BRENDA BS258915
- glycine cleavage system (EC 1.4.1.27): lipoic acid + NADH = dihydrolipoic acid + NAD+
   note: natural substrates
   ids: MetaCyc RXN-18330; SABIO-RK 12863,15097; BRENDA BS260077
- secondary-alkyl amine dehydrogenase [NAD(P)+] (EC 1.4.1.28): 4-oxopentanoate + NH3 + NADH + H+ = (4S)-4-aminopentanoate + NAD+ + H2O
   note: natural substrates
   ids: MetaCyc RXN-22977; BRENDA BS460708
- secondary-alkyl amine dehydrogenase [NAD(P)+] (EC 1.4.1.28): acetophenone + NH3 + NADH + H+ = 1-phenylethan-1-amine + NAD+ + H2O
   note: natural substrates
   ids: MetaCyc RXN-22959; BRENDA BS460758
- lysine 6-dehydrogenase (EC 1.4.1.18); secondary-alkyl amine dehydrogenase [NAD(P)+] (EC 1.4.1.28): cyclohexanone + NADH + H+ + NH3 = cyclohexanamine + NAD+ + H2O
   note: natural substrates
   ids: MetaCyc RXN-22960_WOP; BRENDA BS460904
- diaminopimelate dehydrogenase (EC 1.4.1.16): L-DELTA1-tetrahydrodipicolinate + NH4+ + NADPH = meso-2,6-diaminoheptanedioate + NADP+
   note: natural substrates
   ids: MetaCyc RXN-14246; BRENDA BS461152
- secondary-alkyl amine dehydrogenase [NAD(P)+] (EC 1.4.1.28): cyclohexanone + NH3 + NADPH + H+ = cyclohexylamine + H2O + NADP+
   note: natural substrates
   ids: MetaCyc RXN-22960; BRENDA BS462395
- phenylalanine dehydrogenase (EC 1.4.1.20); L-amino-acid dehydrogenase (EC 1.4.1.5): L-Tyr + H2O + NAD+ = 4-hydroxyphenylpyruvate + NH3 + NADH
   note: natural substrates
   ids: SABIO-RK 7284; BRENDA BS232337
- alanine dehydrogenase (EC 1.4.1.1); glycine dehydrogenase (EC 1.4.1.10); 2,4-diaminopentanoate dehydrogenase (EC 1.4.1.12); lysine dehydrogenase (EC 1.4.1.15); tryptophan dehydrogenase (EC 1.4.1.19); glutamate dehydrogenase (EC 1.4.1.2); phenylalanine dehydrogenase (EC 1.4.1.20); glutamate dehydrogenase [NAD(P)+] (EC 1.4.1.3); glutamate dehydrogenase (NADP+) (EC 1.4.1.4); L-amino-acid dehydrogenase (EC 1.4.1.5); serine 2-dehydrogenase (EC 1.4.1.7); valine dehydrogenase (NADP+) (EC 1.4.1.8); leucine dehydrogenase (EC 1.4.1.9): alpha-Amino acid + H2O + NAD+ <=> 2-Oxo acid + Ammonia + NADH + H+
   note: general reaction, NADPH(see R00146); natural substrates
   ids: KEGG R00145
- alanine dehydrogenase (EC 1.4.1.1); glycine dehydrogenase (EC 1.4.1.10); 2,4-diaminopentanoate dehydrogenase (EC 1.4.1.12); lysine dehydrogenase (EC 1.4.1.15); tryptophan dehydrogenase (EC 1.4.1.19); glutamate dehydrogenase (EC 1.4.1.2); phenylalanine dehydrogenase (EC 1.4.1.20); glutamate dehydrogenase [NAD(P)+] (EC 1.4.1.3); glutamate dehydrogenase (NADP+) (EC 1.4.1.4); L-amino-acid dehydrogenase (EC 1.4.1.5); serine 2-dehydrogenase (EC 1.4.1.7); valine dehydrogenase (NADP+) (EC 1.4.1.8); leucine dehydrogenase (EC 1.4.1.9): alpha-Amino acid + H2O + NADP+ <=> 2-Oxo acid + Ammonia + NADPH + H+
   note: general reaction, NADH(see R00145); natural substrates
   ids: KEGG R00146
-  (EC 1.4.1): (2R,3R)-3-Methylornithinyl-N6-lysine + NAD+ + H2O <=> (2R,3R)-3-Methylglutamyl-5-semialdehyde-N6-lysine + Ammonia + NADH + H+
   note: natural substrates
   ids: 
- 3-dehydroquinate synthase II (EC 1.4.1.24): 2-amino-3,7-dideoxy-D-threo-hept-6-ulosonate + H2O + NAD+ = 3,7-dideoxy-D-threo-hepto-2,6-diulosonic acid + NH3 + NADH + H+
   note: natural substrates
   ids: BRENDA BS440088
- 3-dehydroquinate synthase II (EC 1.4.1.24): 3,7-dideoxy-D-threo-hepto-2,6-diulosonic acid + H2O + NAD+ = 3-dehydroquinate + NH3 + NADH + H+
   note: natural substrates
   ids: BRENDA BS440101
- alanine dehydrogenase (EC 1.4.1.1): DL-alanine + H2O + NAD+ = pyruvate + NH3 + NADH + H+
   note: natural substrates
   ids: BRENDA BS424783
- L-erythro-3,5-diaminohexanoate dehydrogenase (EC 1.4.1.11); L-erythro-3,5-diaminohexanoate dehydrogenase (NADP+) (EC 1.4.1.B2): L-erythro-3,5-diaminohexanoate + H2O + NAD+ = 5-amino-3-oxohexanoate + NH3 + NADH + H+
   note: natural substrates
   ids: BRENDA BS402723
- secondary-alkyl amine dehydrogenase [NAD(P)+] (EC 1.4.1.28): pentan-2-one + NH3 + NADH + H+ = pentan-2-amine + NAD+ + H2O
   note: natural substrates
   ids: BRENDA BS460228
- valine dehydrogenase (NADP+) (EC 1.4.1.8): more = more
   note: natural substrates, generic
   ids: BRENDA BS1440
- lysine 6-dehydrogenase (EC 1.4.1.18): L-lysine + NADP+ + H2O = (S)-2-aminoadipate 6-semialdehyde + NADPH + H+ + NH3
   note: natural substrates
   ids: BRENDA BS413437
- L-erythro-3,5-diaminohexanoate dehydrogenase (NADP+) (EC 1.4.1.B2): L-erythro-3,5-diaminohexanoate + H2O + NADP+ = (S)-5-amino-3-oxohexanoate + NH3 + NADPH + H+
   note: natural substrates
   ids: BRENDA BR49003
- L-erythro-3,5-diaminohexanoate dehydrogenase (NADP+) (EC 1.4.1.B2): L-erythro-3,5-diaminohexanoate + H2O + NADP+ = 5-amino-3-oxohexanoate + NH3 + NADPH + H+
   note: natural substrates
   ids: BRENDA BS402725